fatty acid beta-oxidation (unsaturated, odd number)
Source: HumanCyc, through Pathway Commons. Organism: Homo sapiens.
The pairs below are inferred automatically from reactions and complexes. Any citations are for those, not for the pair itself.

Relations between its molecules:
cis-3-enoyl-CoA is consumed under control of ECI1; ECI2 [PMID 10419495].
cis-3-enoyl-CoA is used to produce trans-2-enoyl-CoA.
ECI1 controls production of trans-2-enoyl-CoA.
ECI2 controls production of trans-2-enoyl-CoA [PMID 10419495].

Genes (2): ECI1, ECI2
Small molecules (2): cis-3-enoyl-CoA; trans-2-enoyl-CoA